PLG: innate immunity interactions
Curated in InnateDB. Organism: Homo sapiens.

- Cleavage reaction involving SPARC and PLG (protein cleavage; SPARC as enzyme target, PLG as enzyme). protease assay, PMID 7514608
- PTX3 interacts with PLG (physical association). enzyme linked immunosorbent assay, PMID 25964372; surface plasmon resonance, PMID 25964372
- SPARC interacts with PLG (physical association). solid phase assay, PMID 7982919
- SUZ12 interacts with PLG (physical association). anti bait coimmunoprecipitation, epithelial cell, prostate gland, PMID 24457600; affinity chromatography technology, PMID 24457600